Increased fat mass
Key event 2125, AOP-Wiki

Level of organisation: Organ
Upstream events: Increased adipocyte numbers; Increased adipocyte size; increased lipid accumulation
Downstream events: Increased pro-inflammatory cytokine expression; Increased, recruitment of inflammatory cells

Part of:
- ERa inactivation alters AT expansion and functions and leads to insulin resistance and metabolically unhealthy obesity (AOP 493, as key event)